GAD2 (Homo sapiens): relations recorded in Recon X
The pairs below are inferred automatically from reactions and complexes. Any citations are for those, not for the pair itself.

GAD2 catalyses a step that follows the step catalysed by ASNS [PMID 1924293, 2564390, 2886907, 8088791, 10673368, 14691540 and 2 more]; BCAT1 [PMID 1924293, 6933702, 8088791, 9165094, 10673368, 14691540 and 3 more]; CAD [PMID 19472, 1924293, 4684686, 8088791, 8619816, 10673368 and 3 more]; CDO1 [PMID 14514920]; CTPS2 [PMID 1924293, 8088791, 10673368, 10899599, 14691540, 16179339 and 3 more]; FTCD [PMID 1924293, 7901203, 8088791, 10673368, 10773664, 12815595 and 3 more]; GFPT1 [PMID 1460020, 1924293, 8088791, 10198162, 10673368, 11842094 and 4 more]; GFPT2 [PMID 1460020, 1924293, 8088791, 10198162, 10673368, 11842094 and 4 more]; GMPS [PMID 1924293, 7706277, 8088791, 8089153, 10673368, 14691540 and 3 more]; GOT1 [PMID 1924293, 2225456, 2241899, 3346220, 6930651, 7113743 and 9 more]; GPT [PMID 1924293, 1931970, 8088791, 10673368, 11863375]; GPT2 [PMID 1924293, 8088791, 10673368, 11863375]; HACD1 [PMID 1924293, 8088791, 8602861, 8661012, 10395894, 10721716 and 1 more]; HACD2 [PMID 1924293, 8088791, 8602861, 8661012, 10395894, 10721716 and 1 more]; HIBCH [PMID 1924293, 1968061, 8088791]; KYAT1 [PMID 1924293, 8088791, 8908429, 10559215, 10673368, 10756023 and 3 more]; NADSYN1 [PMID 1924293, 8088791, 10673368, 12547821, 14691540, 16759710 and 1 more]; NME1 [PMID 1924293, 1968061, 3511062, 8088791]; NME1-NME2 [PMID 1924293, 1968061, 3511062, 8088791]; NME2 [PMID 1924293, 1968061, 3511062, 8088791]; NME3 [PMID 1924293, 1968061, 3511062, 8088791]; NME4 [PMID 1924293, 1968061, 3511062, 8088791]; NME5 [PMID 1924293, 1968061, 3511062, 8088791]; NME6 [PMID 1924293, 1968061, 3511062, 8088791]; NME7 [PMID 1924293, 1968061, 3511062, 8088791].
GAD2 catalyses a step that follows the step catalysed by OPLAH [PMID 1924293, 8088791, 9516961, 9751079, 10673368, 14691540 and 3 more]; PKLR [PMID 1924293, 1968061, 3511062, 8088791]; PKM [PMID 1924293, 1968061, 3511062, 8088791]; PPAT [PMID 762062, 1924293, 4348202, 4726295, 8088791, 8106516 and 7 more]; SLC1A1 [PMID 1924293, 7914198, 8088791, 10673368, 11242046, 14530974 and 5 more]; SLC1A2 [PMID 1924293, 7521911, 8088791, 10673368, 11242046, 14530974 and 6 more]; SLC1A4 [PMID 1924293, 8088791, 11824937, 14502423]; SLC1A6 [PMID 1924293, 8088791, 10673368, 11242046, 14530974, 14691540 and 4 more]; SLC1A7 [PMID 1924293, 8088791, 11242046, 14530974, 14691540, 16116111 and 3 more]; SLC25A12 [PMID 1924293, 8088791, 14598172]; SLC25A13 [PMID 1924293, 8088791, 14598172]; SLC25A18 [PMID 1924293, 8088791, 14598172]; SLC25A20 [PMID 1924293, 8088791, 10823827]; SLC25A22 [PMID 1924293, 8088791, 14598172].
GAD2 catalyses a step that precedes the step catalysed by ACP2 [PMID 3741411, 6884990, 10884298, 12239217, 12543708, 15026425]; ACP3 [PMID 3741411, 6884990, 10884298, 12239217, 12543708, 15026425]; ACP5 [PMID 3741411, 6884990, 10884298, 12239217, 12543708, 15026425]; ACP6 [PMID 3741411, 6884990, 10884298, 12239217, 12543708, 15026425]; ALPG [PMID 3741411, 6884990, 10884298, 12239217, 12543708, 15026425]; ALPI [PMID 3741411, 6884990, 10884298, 12239217, 12543708, 15026425]; ALPL [PMID 3741411, 6884990, 10884298, 12239217, 12543708, 15026425]; ALPP [PMID 3741411, 6884990, 10884298, 12239217, 12543708, 15026425]; BAAT [PMID 10884298, 11980911]; HMGCR [PMID 3657558, 17153586, 17581819]; SLC32A1 [PMID 1924293, 8088791, 10673368, 12750892, 14691540, 15383652 and 2 more]; SLC36A1 [PMID 1924293, 8088791, 11390972, 11959859]; SLC6A1 [PMID 1924293, 2387399, 7874447, 8088791, 10973981, 11017172 and 4 more]; SLC6A11 [PMID 1924293, 2387399, 7874447, 8088791, 10973981, 11017172 and 4 more]; SLC6A12 [PMID 1924293, 8088791, 12719981]; SLC6A13 [PMID 1924293, 2387399, 7874447, 8088791, 10973981, 11017172 and 4 more]; SLC6A6 [PMID 8010975, 12719981].
GAD2 controls consumption of 3-sulfino-L-alanine(1-); L-cysteate(1-); L-glutamate(1-) [PMID 1924293, 8088791, 10673368, 14691540, 16759710, 17767149].
GAD2 controls production of 4-Aminobutanoate [PMID 1924293, 8088791]; hypotaurine; taurine.